A drug

[Properties]
  Formula: C8H5F3N2OS
  Exact mass: 234.0075
  Mol weight: 234.20

[Efficacy]
  Nerve cells protectant

[Diseases]
  Amyotrophic lateral sclerosis

[Pathways of the targets]
  Neuroactive ligand-receptor interaction (hsa04080)
  Glutamatergic synapse (hsa04724)
  Dopaminergic synapse (hsa04728)
  Amyotrophic lateral sclerosis (hsa05014)

[Metabolism]
  Enzyme: CYP1A2

[Class]
  Metabolizing enzyme substrate
  DG01892  CYP1A2 substrate

This drug is Riluzole (JAN/USP/INN).
KEGG drug D00775
Also called: Rilutek (TN)

[Classification]
  Anatomical Therapeutic Chemical (ATC) classification > N NERVOUS SYSTEM > N07 OTHER NERVOUS SYSTEM DRUGS > N07X OTHER NERVOUS SYSTEM DRUGS > N07XX Other nervous system drugs > N07XX02 Riluzole
  USP drug classification > Central Nervous System Agents > Amyotrophic Lateral Sclerosis (ALS) Agents > Riluzole
  Therapeutic category of drugs in Japan > 1  Agents affecting nervous system and sensory organs > 11  Agents affecting central nervous system > 119  Miscellaneous > 1190  Miscellaneous
  Drug groups > Metabolizing enzyme substrate > DG01892  CYP1A2 substrate
  Target-based classification of drugs > Ion channels > Ligand-gated ion channels > Glutamate (ionotropic), non-NMDA > GRIA
  Target-based classification of drugs > Ion channels > Ligand-gated ion channels > Glutamate (ionotropic), non-NMDA > GRIK
  Target-based classification of drugs > Ion channels > Ligand-gated ion channels > Glutamate (ionotropic), NMDA > GRIN (NMDAR)
  New drug approvals in Europe [br08329.html] > European public assessment reports (EPAR) authorised medicine
  Drug metabolizing enzymes and transporters [br08309.html] > Drug metabolizing enzymes

[Comment]
  Amyotrophic lateral sclerosis treatment
  Same as: C07937
  Therapeutic category: 1190
  ATC code: N07XX02
  Product: D00775<JP/US>

[Cross-references]
  CAS: 1744-22-5
  PubChem: 7847840
  ChEBI: 8863
  PDB-CCD: 657[PDBj]
  LigandBox: D00775
  NIKKAJI: J22.921K
